Reaction: cyclic ADP-beta-D-ribose + H(+) + nicotinamide = NAD(+)
Mass and charge balanced.
Compounds:
- cyclic ADP-beta-D-ribose (MNXM1372145; chebi:73672), C15H19N5O13P2, charge -2, SMILES N=C1C2=C3N=CN1[C@@H]1O[C@H](COP(=O)([O-])OP(=O)([O-])OC[C@H]4O[C@H]([C@H](O)[C@@H]4O)N3C=N2)[C@@H](O)[C@H]1O
- H(+) (MNXM1; mnx:PROTON), H, charge 1, SMILES [H+]
- nicotinamide (MNXM216; chebi:17154), C6H6N2O, charge 0, SMILES NC(=O)C1=CC=CN=C1
- NAD(+) (MNXM8; chebi:57540), C21H26N7O14P2, charge -1, SMILES NC(=O)C1=CC=C[N+]([C@@H]2O[C@H](COP(=O)([O-])OP(=O)([O-])OC[C@H]3O[C@@H](N4C=NC5=C4N=CN=C5N)[C@H](O)[C@@H]3O)[C@@H](O)[C@H]2O)=C1

The same reaction in each source database:
- KEGG: NAD+ <=> Cyclic ADP-ribose + Nicotinamide + H+
- Rhea: NAD(+) = cyclic ADP-beta-D-ribose + nicotinamide + H(+)
- SABIO-RK: NAD+ = Nicotinamide + Cyclic ADP-ribose
- ModelSEED: NAD = H+ + Nicotinamide + cADPR
- ModelSEED: NAD = Nicotinamide + N1-(beta-D-ribosyl)adenosine 5'(P1),5''(P2)-cyclic diphosphate

Names: NAD+ nicotinamide-lyase (cyclic-ADP-ribose-forming); NAD(+) glycohydrolase; ADP-ribosyl cyclase/cyclic ADP-ribose hydrolase
EC numbers: 3.2.2.5 (NAD(+) glycohydrolase); 3.2.2.6 (ADP-ribosyl cyclase/cyclic ADP-ribose hydrolase)
Source identifiers: KEGG R10629, Rhea 38611, SABIO-RK 9728, ModelSEED rxn40377, ModelSEED rxn47591
MetaNetX MNXR198077
